Glycolysis

Organism: Theileria parva Muguga
Source: Library of Apicomplexan Metabolic Pathways (LAMP)

Glycolysis (glycose+lysis= breaking of glucose) is a sequence of 10 definite reactions which leads to breaking of glucose into pyruvate. This is the first of four steps of aerobic respiration. This cytosolic metabolic pathway produces a net gain of 2 ATPs. This step is also common to anaerobic respiration as it does not require O2. In anaerobic respiration, pyruvate will then be converted to lactate (e.g. skeletal musles) or ethanol and carbon dioxide (e.g. yeast) to re-oxidise electron carrier NADH to provide NAD+ for glycolysis.
The apicomplexans Toxoplasma gondii, Plasmodium falciparum and Theileria species possess all the ten enzymes of glycolysis in the genome. Cryptosporidium and Theileria species possess one lactate dehydrogenase enzyme (converts pyruvate to lactate) as in P. falciparum , whereas T. gondii possesses 2 lactate dehydrogenase isoforms. Both NAD-dependent glycerol-3-phosphate dehydrogenase and FAD-dependent glycerol-3-phophate dehydrogenase (catalyse bidirectional conversion of glycerol-3-phosphate to glycerone phosphate) are present in Theileria as in glycolysis pathway for T. gondii. The enzymes such as aldehyde reductase, glycerol kinase and acylphosphatase are added to the pathway here. In addition, gluconeogenesis enzyme, fructose bisphosphatase present in T. gondii is absent in other apicomplexans including Cryptosporidium, Theileria and Plasmodium species.
The enzymatic activities of glycolytic enzymes such as hexokinase, glucose phosphate isomerase, phosphofructokinase, fructose bisphosphate aldolase, phosphoglycerate kinase, enolase, pyruvate kinase, lactate dehydrogenase, glycerol-3-phosphate dehydrogenase (1.1.1.8) and glycerol kinase were measured by Kiama et al to assess the significance of glycolysis pathway in Theileria parva schizonts. This showed the enzymatic activities of glycerol kinase and glycerol-3-phoshate dehydrogenase are about 16 times lower than the other enzymes. These results suggest the presence of functional glycolytic pathway and low levels of glycerol catabolism in T. parva schizonts [1]. The activity of glyceraldehyde 3-phosphate dehydrogenase had been detected in both piroplasma and schizont stages about three decades ago [2]. These evidence suggest that Theileria mainly depends on glycolysis for energy generation as P. falciparum.

Sources and fates of metabolites:
- substrate alpha-D-Glucose, from Host
- product alpha-D-Glucose-6P, used in Pentose phosphate cycle
- substrate alpha-D-Glucose-1P, from Pyrimidine metabolism
- substrate beta-D-Fructose-6P, from Aminosugars metabolism
- substrate Phosphoenolpyruvate, from Pyruvate metabolism
- substrate sn-glycerol-3P, from Phosphatidylethanolamine metabolism
- substrate Glyceraldehyde, from Host?
- substrate Lactate, from Host

Enzymes:
- Aldehyde reductase; EC Number: 1.1.1.21; Gene id: TP02_0941
- Lactate dehydrogenase; EC Number: 1.1.1.27; Gene id: TP01_1182
- Glycerol-3-phosphate dehydrogenase; EC Number: 1.1.1.8; Gene id: TP01_0302
- Glycerol-3-phosphate dehydrogenase; EC Number: 1.1.5.3; Gene id: TP03_0730
- Glyceraldehyde 3-P dehydrogenase; EC Number: 1.2.1.12; Gene id: TP02_0858
- Glyceraldehyde 3-P dehydrogenase; EC Number: 1.2.1.12; Gene id: TP04_0383
- Hexokinase; EC Number: 2.7.1.1; Gene id: TP01_0043
- Hexokinase; EC Number: 2.7.1.1; Gene id: TP01_0045
- Phosphofructokinase; EC Number: 2.7.1.11; Gene id: TP02_0577
- Glycerol kinase; EC Number: 2.7.1.30; Gene id: TP02_0725
- Pyruvate kinase; EC Number: 2.7.1.40; Gene id: TP04_0607
- Phosphoglycerate kinase; EC Number: 2.7.2.3; Gene id: TP01_0965
- Acylphosphatase; EC Number: 3.6.1.7; Gene id: TP01_1141
- Fructose bisphosphate aldolase; EC Number: 4.1.2.13; Gene id: TP01_0101
- Enolase; EC Number: 4.2.1.11; Gene id: TP04_0700
- Triose phosphate isomerase; EC Number: 5.3.1.1; Gene id: TP04_0464
- Phosphoglucose isomerase; EC Number: 5.3.1.9; Gene id: TP03_0346
- Phosphoglycerate mutase; EC Number: 5.4.2.1; Gene id: TP04_0690
- Hexose transporter; EC Number: none; Gene id: TP01_1069
- Hexose transporter; EC Number: none; Gene id: TP03_0064
- Monocarboxylate transporter; EC Number: none; Gene id: TP03_0374
